1′-O-acetylpaxilline biosynthetic gene cluster (FunBGCs FBGC00649)

Organism: Aspergillus striatus ATCC 64988
Core enzymes: TC (Pyr4), PT (PaxC), PPPS

Genes, in cluster order
- estG2 (WGJ63579.1; 375 aa, -): geranylgeranyl pyrophosphate synthase EstG2
- estA2 (WGJ63580.1; 357 aa, -): hypothetical protein EstA2
- estQ2 (WGJ63581.1; 511 aa, +): cytochrome P450 monooxygenase EstQ2
- estM2 (WGJ63582.1; 473 aa, -): FAD-dependent monooxygenase EstM2
- estB2 (WGJ63583.1; 241 aa, -): terpene cyclase EstB2
- estC2 (WGJ63584.1; 338 aa, +): prenyltransferase EstC2
- estP2 (502 aa, -): cytochrome P450 monooxygenase EstP2
- estV2 (WGJ63585.1; 479 aa, +): acetyltransferase EstV2

References: PMID 36710518, doi:10.1021/jacs.2c11170